HcpR regulon
Bacteroides vulgatus ATCC 8482, RegPrecise 3

Biological process: Nitrosative stress response
Effector: Nitric oxide
Regulator family: CRP
Regulator locus tag: BVU_2982
Regulog: HcpR - Bacteroidaceae
Regulator type: Transcription factor
Regulation mode: activator
Size: 3 genes in 2 operons
Method: comparative genomics reconstruction; positions are relative to the first gene's start codon

Regulated operons:
Operon hcp-dnrN
  Site: CTGTAACATATGGTACAA at -71 (score 6.1)
  hcp (BVU_2981): Hydroxylamine reductase (EC 1.7.-.-)
  dnrN (BVU_2980): Nitric oxide-dependent regulator DnrN or NorA
Operon hcpR
  Site: TTGTACCATATGTTACAG at -49 (score 6.1)
  hcpR (BVU_2982): Hcp transcriptional regulator HcpR, Crp family
